Relations of Homo sapiens TMEM198 in Comparative Toxicogenomics Database, through Pathway Commons

TMEM198 is affected by 17beta-estradiol [PMID 22574217]; N(alpha)-methyl-L-tryptophan [PMID 31054353]; Resveratrol [PMID 23557933]; aristolochic acid A [PMID 33212167]; benzo[a]pyrene [PMID 27901495]; cisplatin [PMID 27392435]; cyclosporin A [PMID 25562108]; perfluorooctanoic acid [PMID 37738295]; silicon dioxide [PMID 25895662]; sunitinib [PMID 31533062]; valproic acid [PMID 29154799].